KIF14 (kinesin family member 14)
Signalling relations curated in SPIKE. Organism: Homo sapiens.

- Interacts with: PSTPIP1 (Y2H) [PMID 17145710, 17353931]; RIPK2 (Y2H) [PMID 17145710, 17353931]